enabled by HCS1 Scer
Organism: Saccharomyces cerevisiae S288C
Type: Gene Ontology causal activity model
Gene products: HCS1

Activities:
1. 5'-3' DNA helicase activity, enabled by HCS1 [direct assay: PMID 8257676, PMID 9341218]
   occurs in: DNA helicase A complex [PMID 9341218]
   part of: DNA damage tolerance [PMID 20463880]
2. 5'-3' DNA helicase activity, enabled by HCS1 [direct assay: PMID 8257676, PMID 9341218]
   occurs in: nuclear replisome [PMID 8257676]
   part of: DNA damage tolerance [PMID 20463880]